MNXR151823: (S)-2-haloacid halidohydrolase

Reaction: Halide (MNXM727917) + a (2R)-2-hydroxycarboxylate (MNXM729443) = an (S)-2-haloacid (MNXM96149) + H2O (WATER)
Not balanced or not checked.
EC numbers: 3.8.1.10 (2-haloacid dehalogenase (configuration-inverting)); 3.8.1.2 ((S)-2-haloacid dehalogenase)

The same reaction in each source database:
- KEGG R03830 ((S)-2-haloacid halidohydrolase): (S)-2-Haloacid + H2O <=> (R)-2-Hydroxyacid + Halide
